Equation: creatine + H2O = sarcosine + urea
Left side:
- creatine [creatine zwitterion]: CHEBI:57947; formula C4H9N3O2, charge 0; SMILES CN(CC(=O)[O-])C(N)=[NH2+]
- H2O [water]: CHEBI:15377; formula H2O, charge 0; SMILES O
Right side:
- sarcosine [sarcosine zwitterion]: CHEBI:57433; formula C3H7NO2, charge 0; SMILES C[NH2+]CC(=O)[O-]
- urea: CHEBI:16199; formula CH4N2O, charge 0; SMILES NC(N)=O
Reaction SMILES (left to right): CN(CC(=O)[O-])C(N)=[NH2+].[H]O[H]>>C[NH2+]CC(=O)[O-].NC(N)=O
Status: approved, chemically balanced.

Enzymes curated in Swiss-Prot (3 proteins, 3 organisms):
- Bacillus sp. (strain B-0618): (P38487)
- Flavobacterium sp. (strain U-188): (P19213)
- Pseudomonas putida (Arthrobacter siderocapsulatus): (P38488)

Literature: PMID:1696320

Enzyme classification: EC 3.5.3.3, creatinase
Gene Ontology function: GO:0016980 creatinase activity
Cross-references: MetaCyc CREATINASE-RXN; M-CSA M0096; KEGG R01566
Rhea entry RHEA:22456.
